# Olfactory transduction
KEGG reference pathway map04740
Class: Organismal Systems > Sensory system

Within the compact cilia of the olfactory receptor neurons (ORNs) a cascade of enzymatic activity transduces the binding of an odorant molecule to a receptor into an electrical signal that can be transmitted to the brain. Odorant molecules bind to a receptor protein (R) coupled to an olfactory specific Gs-protein (G) and activate a type III adenylyl cyclase (AC), increasing intracellular cAMP levels. cAMP targets an olfactory-specific cyclic-nucleotide gated ion channel (CNG), allowing cations, particularly Na and Ca, to flow down their electrochemical gradients into the cell, depolarizing the ORN. Furthermore, the Ca entering the cell is able to activate a Ca-activated Cl channel, which would allow Cl to flow out of the cell, thus further increasing the depolarization. Elevated intracellular Ca causes adaptation by at least two different molecular steps: inhibition of the activity of adenylyl cyclase via CAMKII-dependent phosphorylation and down-regulation of the affinity of the CNG channel to cAMP.

[Interactions and regulation]
OLFR activates GNAL group (GNAL, GNB1, GNG7, GNG13).
GNAL group activates ADCY3.
ADCY3 activates 3',5'-Cyclic AMP.
3',5'-Cyclic AMP activates CNGA2/CNGA4/CNGB1.
Calcium cation activates ANO2.
Calcium cation activates NCALD by binding.
NCALD activates GUCY2D_E.
GUCY2D_E activates 3',5'-Cyclic GMP.
3',5'-Cyclic GMP activates PRKG1/PRKG2 and CNGA3.
ADRBK inhibits OLFR by phosphorylation.
3',5'-Cyclic AMP activates PKA.
PKA inhibits OLFR by phosphorylation.
ARRB inhibits OLFR by phosphorylation.
RGS2 inhibits ADCY3.
3',5'-Cyclic GMP activates PDE2A.
Calcium cation activates CALM by binding.
CALM inhibits CNGA2/CNGA4/CNGB1.
CALM activates CAMK2 and PDE1.
CAMK2 inhibits ADCY3 by phosphorylation.

[Orthologs on the map]
beta-adrenergic-receptor kinase (ADRBK, GRK, K00910) [EC 2.7.11.15]: human GRK2, GRK3
calmodulin (CALM, K02183): human CALML6, CALML5, CALM1, CALM2, CALM3, CALML3, CALML4; budding yeast CMD1
olfactory receptor (OLFR, K04257): human 102723532, OR4N4C, OR5I1, 107987545, 112268384, OR4M2B, OR52E2, OR52J3, OR51L1, OR51A7, OR51S1, OR51F2, OR52R1, OR4C46, OR4X2, OR4B1, OR52M1, OR52K2, OR5P2, OR5P3, OR8I2, OR2D3, OR2D2, OR52W1, OR56A4, OR56A1, OR2AP1, OR10P1, OR10AD1, OR10A7, OR4K14, OR4L1, OR11H6, OR4D2, 124906935, OR7D4, OR7G1, OR1M1, OR1I1, OR10H4, OR2M5, OR2M3, OR2T12, OR14C36, OR2T34, OR2T10, OR2T4, OR2T11, OR10J5, OR2AJ1, OR2B11, OR10T2, OR6P1, OR10X1, OR10Z1, OR6K6, OR6N1, 128966576, 128966580, OR9A4, OR2Y1, OR9A2, OR2A14, OR6B1, OR2F2, OR13C5, OR13C8, OR13C3, OR13C4, OR13F1, OR1L8, OR1N2, OR1N1, OR52B4, OR52I2, OR51E1, OR10A5, OR2AG1, OR6B3, OR1Q1, OR7D2, OR56B4, OR8U1, OR4C16, OR4C11, OR4S2, OR4C6, OR5D14, OR5L1, OR5D18, OR5AS1, OR8K5, OR5T2, OR8H1, OR8K3, OR8J1, OR8U3, OR5M3, OR5M8, OR5M11, OR5AR1, OR8B12, OR8G5, OR10G8, OR10G9, OR10S1, OR6T1, OR4D5, OR6Q1, OR9I1, OR9Q1, OR9Q2, OR1S2, OR1S1, OR10Q1, OR5B17, OR5B21, OR5A2, OR5A1, OR4D6, OR4D11, OR52A1, OR6C74, OR6C3, OR2T6, OR1L4, OR52B2, OR4C3, OR4S1, OR51F1, OR1C1, OR1A2, OR2F1, OR2B6, OR1J4, OR2M4, OR2L2, OR2K2, OR7A17, OR5L2, OR5K1, OR5H1, OR10J1, OR8B8, OR8G1, OR10A3, OR10D3, OR12D2, OR12D1, OR11A1, OR10H3, OR10G3, OR10G2, OR10H2, OR10H1, OR8B2, OR7E24, OR7C2, OR7A5, OR7C1, OR4F3, OR4E2, OR4E1, OR4D1, OR2W1, OR2V1, OR2T1, OR2J2, OR2H1, OR1L3, OR1L1, OR1J2, OR51B5, OR10AG1, OR5J2, OR4C13, OR4C12, OR51V1, OR8D1, OR8D2, OR8B4, OR9G4, OR10A4, OR6C6, OR4K3, OR4N4, OR2Z1, OR10H5, OR2L13, OR14A16, OR2V2, OR13C9, OR13D1, OR8D4, OR5F1, OR5AP2, OR52L1, OR2AG2, OR52B6, OR2AT4, OR10A2, OR6C2, OR6C4, OR8S1, OR6S1, OR6F1, OR14K1, OR2W3, OR2T8, OR2T3, OR10R2, OR2T29, OR6V1, OR2A12, OR2A1, OR1J1, OR1B1, OR13H1, OR56B1, OR8G3, OR14A2, OR6B2, OR52K1, OR52I1, OR51D1, OR52A5, OR51B6, OR51M1, OR51Q1, OR51I1, OR51I2, OR52D1, OR52H1, OR52N4, OR56B2, OR52N5, OR52N2, OR52E6, OR52E8, OR52E4, OR52E5, OR56A3, OR56A5, OR10A6, OR4X1, OR5D13, OR5D16, OR5W2, OR8H2, OR8H3, OR5T3, OR5T1, OR8K1, OR5M9, OR5M10, OR5M1, OR9G1, OR5AK2, OR5B2, OR5B12, OR5AN1, OR4D10, OR4D9, OR10V1, OR6X1, OR6M1, OR10G4, OR10G7, OR8B3, OR8A1, OR5BS1, OR6C1, OR6C75, OR6C76, OR6C70, OR4N2, OR4K2, OR4Q2, OR4K13, OR4K17, OR4N5, OR11G2, OR11H7, OR11H4, OR5AU1, OR4M2, OR4F6, OR4F15, OR7G2, OR7G3, OR7A10, OR10K2, OR10K1, OR6Y1, OR6K3, OR10J4, OR11L1, OR2L8, OR2AK2, OR2L3, OR2M2, OR2T33, OR2M7, OR2G6, OR10AC1, OR2A25, OR13J1, OR13C2, OR1L6, OR5C1, OR1K1, OR2A5, OR2A7, OR51C1, OR51T1, OR51A4, OR51A2, OR2T2, OR2T5, OR14I1, OR5K2, OR2A42, OR2T27, OR2T35, OR4A47, OR4C45, OR5H14, OR5H15, OR5K3, OR5K4, OR6C65, OR6C68, OR11H12, OR4F21, OR5B3, OR9K2, OR4Q3, OR4M1, OR13G1, OR2B3, OR2J1, OR2J3, OR14J1, OR10C1, OR2A2, OR1D2, OR1F1, OR2C1, OR3A1, OR3A2, OR8U8, OR8U9, OR9G9, OR2S2, OR1D4, OR2B8, OR4F29, OR13A1, OR5H6, OR52E1, OR5H2, OR4K5, OR2H2, OR51G1, OR11H2, OR51B4, OR51B2, OR4C5, OR52N1, OR5AL1, OR10G6, OR4F5, OR2A4, OR4K1, OR6J1, OR5AC2, OR11H1, OR4F17, OR4K15, OR8J3, OR8J2, OR52P1, OR51G2, OR51E2, OR4P4, OR4C15, OR4A5, OR4A16, OR4A15, OR10W1, OR2AE1, OR4F16, OR9H1, OR6N2, OR6K2, OR2T7, OR2L5, OR2G3, OR2G2, OR2C3, OR5V1, OR2B2, OR12D3, OR1A1, OR1D5, OR1E1, OR1E2, OR1G1, OR3A3, OR6A2, OR5D3, OR1R1
protein kinase A (PKA, K04345) [EC 2.7.11.11]: human PRKACA, PRKACB, PRKACG, PRKX; budding yeast TPK1, TPK3, TPK2
beta-arrestin (ARRB, K04439): human ARRB1, ARRB2
calcium/calmodulin-dependent protein kinase (CaM kinase) II (CAMK2, K04515) [EC 2.7.11.17]: human CAMK2A, CAMK2B, CAMK2D, CAMK2G
guanine nucleotide-binding protein G(I)/G(S)/G(T) subunit beta-1 (GNB1, K04536): human GNB1; budding yeast STE4
guanine nucleotide-binding protein G(I)/G(S)/G(O) subunit gamma-7 (GNG7, K04543): human GNG7
guanine nucleotide-binding protein G(I)/G(S)/G(O) subunit gamma-13 (GNG13, K04547): human GNG13
guanine nucleotide-binding protein G(olf) subunit alpha (GNAL, K04633): human GNAL
cyclic nucleotide gated channel alpha 2 (CNGA2, K04949): human CNGA2
cyclic nucleotide gated channel alpha 3 (CNGA3, K04950): human CNGA3
cyclic nucleotide gated channel alpha 4 (CNGA4, K04951): human CNGA4
cyclic nucleotide gated channel beta 1 (CNGB1, K04952): human CNGB1
solute carrier family 8 (sodium/calcium exchanger) (SLC8A, NCX, K05849): human SLC8A2, SLC8A1, SLC8A3
cGMP-dependent protein kinase 1 (PRKG1, K07376) [EC 2.7.11.12]: human PRKG1, PRKG2
adenylate cyclase 3 (ADCY3, K08043) [EC 4.6.1.1]: human ADCY3
guanylate cyclase 2D/E (GUCY2D_E, K12321) [EC 4.6.1.2]: human GUCY2F, GUCY2D
solute carrier family 24 (sodium/potassium/calcium exchanger), member 4 (SLC24A4, NCKX4, K13752): human SLC24A4
calcium/calmodulin-dependent 3',5'-cyclic nucleotide phosphodiesterase (PDE1, K13755) [EC 3.1.4.17]: human PDE1A, PDE1C, PDE1B
regulator of G-protein signaling 2 (RGS2, K18154): human RGS2
cGMP-dependent 3',5'-cyclic phosphodiesterase (PDE2A, K18283) [EC 3.1.4.17]: human PDE2A
cGMP-dependent protein kinase 2 (PRKG2, K19477) [EC 2.7.11.12]: human PRKG2
anoctamin-2 (ANO2, TMEM16B, K19497): human ANO2
neurocalcin delta (NCALD, K19695): human NCALD

[Compounds]
AMP (C00020)
Calcium cation (C00076)
GMP (C00144)
Potassium cation (C00238)
3',5'-Cyclic AMP (C00575)
Cl- (C00698)
3',5'-Cyclic GMP (C00942)
Sodium cation (C01330)

[Related pathways]
Purine metabolism (map00230)
cAMP signaling pathway (map04024)

[Cross-references]
GO: 0007608

[References]
Kaupp UB. Olfactory signalling in vertebrates and insects: differences and commonalities. Nat Rev Neurosci 11:188-200 (2010) doi:10.1038/nrn2789
Peterlin Z et al. The state of the art of odorant receptor deorphanization: a report from the orphanage. J Gen Physiol 143:527-42 (2014) doi:10.1085/jgp.201311151
Kato A and Touhara K. Mammalian olfactory receptors: pharmacology, G protein coupling and desensitization. Cell Mol Life Sci 66:3743-53 (2009) doi:10.1007/s00018-009-0111-6
Firestein S. How the olfactory system makes sense of scents. Nature 413:211-8 (2001) doi:10.1038/35093026
Ache BW and Young JM. Olfaction: diverse species, conserved principles. Neuron 48:417-30 (2005) doi:10.1016/j.neuron.2005.10.022
Zufall F and Leinders-Zufall T. The cellular and molecular basis of odor adaptation. Chem Senses 25:473-81 (2000) doi:10.1093/chemse/25.4.473
Lodovichi C and Belluscio L. Odorant receptors in the formation of the olfactory bulb circuitry. Physiology (Bethesda) 27:200-12 (2012) doi:10.1152/physiol.00015.2012
Kohout TA and Lefkowitz RJ. Regulation of G protein-coupled receptor kinases and arrestins during receptor desensitization. Mol Pharmacol 63:9-18 (2003) doi:10.1124/mol.63.1.9
De Palo G et al. A dynamical feedback model for adaptation in the olfactory transduction pathway. Biophys J 102:2677-86 (2012) doi:10.1016/j.bpj.2012.04.040
Zufall F and Munger SD. Receptor guanylyl cyclases in mammalian olfactory function. Mol Cell Biochem 334:191-7 (2010) doi:10.1007/s11010-009-0325-9
Duda T and Sharma RK. Ca2+-modulated ONE-GC odorant signal transduction. FEBS Lett 583:1327-30 (2009) doi:10.1016/j.febslet.2009.03.036
PubMed ids linked to this entry: 10944513, 11557990, 12488531, 16269360, 19306880, 19652915, 19941039, 20145624, 22735517, 22875451, 24733839
